Ascorbate and aldarate metabolism in Geobacillus icigianus
Subsystem of Kulyashov2020 - Genome-Scale Metabolic Model for Geobacillus icigianus (BioModels BIOMD0000001091), a genome-scale metabolic model of Geobacillus icigianus. It holds 3 reactions and 5 genes.
The model assigns no subsystems; reactions are grouped by the KEGG pathway of their KEGG reaction, so a group may be only a fragment of its pathway.

1. UDP-glucose:NAD+ 6-oxidoreductase (UDPGDi), EC 1.1.1.22
   H2O + 2 NAD + UDP-glucose <-> 3 H+ + 2 NADH + UDPglucuronate  (cytosol)
   Genes: KFX36045.1 and EP10_02105 and KFX32629.1

2. 2,5-dioxopentanoate:NADP+ 5-oxidoreductase (R00264), EC 1.2.1.26, 1.2.1.3
   2,5-Dioxopentanoate + H2O + NADP -> 2-Oxoglutarate + 2 H+ + NADPH  (cytosol)
   Genes: EP10_16010

3. L-Galactono-1,4-lactone:oxygen 3-oxidoreductase (R00643), EC 1.3.3.12
   L-Galactono-1,4-lactone + O2 <-> L-Ascorbate + H2O2 + H+  (cytosol)
   Genes: KFX33970.1